Reaction: O2 + Phenanthrene-3,4-diol <-> 2-Hydroxy-2H-benzo[h]chromene-2-carboxylate (SABIO-RK)
Pathways: Degradation of aromatic compounds; Metabolic pathways; Microbial metabolism in diverse environments; Polycyclic aromatic hydrocarbon degradation
KEGG Reaction: R05650